Type: synthetic organic

Targets:
1. sodium-coupled neutral amino acid transporter 1 [SLC38A1] (non-selective; human)
2. sodium-coupled neutral amino acid transporter 2 [SLC38A2] (non-selective; human)
3. sodium-coupled neutral amino acid transporter 4 [SLC38A4] (non-selective; human)

Ligand: [14C]alanine